Pathway figure: Chromosomal synapsis defects can trigger oocyte apoptosis without elevating numbers of persistent DNA breaks above wild-type levels
Paper: Chromosomal synapsis defects can trigger oocyte apoptosis without elevating numbers of persistent DNA breaks above wild-type levels. Ramya Ravindranathan, et al. Nucleic Acids Res. 2022 Jun 10;50(10):5617-5634. PMC9177993, F1
Text mining of the figure suggests these Homo sapiens genes: HORMAD1, SPO11, HORMAD2, PRKDC, ATR, ATM

Caption: Models of prophase checkpoint in oocytes. (A) Schematics of chromosome configurations in early (left) and late (right) stages of meiotic recombination in normal meiocytes. (B) Models of prophase checkpoint in oocytes. Upper panel, dual checkpoint model: Persistent DSBs activate DNA damage sensor kinases, which leads to perinatal oocyte elimination if DSBs are unrepaired till late prophase (top checkpoint pathway). HORMAD1/2-dependent recruitment of ATR to unsynapsed axes activates an ATR signalling pathway (bottom pathway) that does not require DSBs. This pathway serves as a synapsis checkpoint mechanism that eliminates asynaptic oocytes perinatally. Lower panel, DSB-dependent checkpoint model: HORMAD1/2 activates the prophase checkpoint primarily by delaying DSB repair, which increases the steady state numbers of unrepaired DSBs. HORMAD1/2-dependent axis binding of ATR plays lesser or no direct role in checkpoint activation (hence, it is omitted from the scheme). Note that a combination of the two models is also possible. HORMAD1 has a role in enabling SPO11-mediated DSB formation in early prophase but not in late prophase. Hence, this function does not directly contribute to checkpoint activation in late prophase, but it is important for synapsis formation. Processes, activation and inhibition are marked by black double-line, blue and red arrows, respectively.
